Causal activity model. Organism: Danio rerio.

1. activity of prkaa1 [PMID 34383941]
   is causally upstream of or within regulation of lipid metabolic process [PMID 34383941]

Gene products: prkaa1

Model: Regulation of lipid metabolic process enabled by prkaa1 Drer